MNXR99411: Fatty acid synthase n C260

Reaction: malonyl-CoA (MNXM1106093) + Tetracosanoate n C240 (MNXM114383) + 2 NADPH (MNXM738702) = CO2 (MNXM13) + hexacosanoate (MNXM1833) + 2 NADP(+) (MNXM5) + CoA (MNXM727276) + H2O (WATER)
Not balanced or not checked.

The same reaction in each source database:
- BiGG FAS260 (Fatty acid synthase n C260): CO2 CO2 + Coenzyme A + H2O H2O + 2 Nicotinamide adenine dinucleotide phosphate + Hexacosanoate  n C260  C26H51O2 = 3 H+ + Malonyl CoA C24H33N7O19P3S + 2 Nicotinamide adenine dinucleotide phosphate - reduced + Tetracosanoate  n C240  C24H47O2
